Pathway: 3-deoxy-D-manno-octulosonate biosynthesis
Organism: Shewanella piezotolerans (strain WP3 / JCM 13877)

Class: Carbohydrate biosynthesis

Sub-pathway: 3-deoxy-D-manno-octulosonate from D-ribulose 5-phosphate
Step 2 of 3: 2-dehydro-3-deoxyphosphooctonate aldolase, gene kdsA (swp_1142), UniProt B8CKA0, EC 2.5.1.55
  D-arabinose 5-phosphate + phosphoenolpyruvate + H2O = 3-deoxy-alpha-D-manno-2-octulosonate-8-phosphate + phosphate [RHEA:14053]
  Location: Cytoplasm
  Evidence for the pathway: by sequence model
